Pathway figure: Regulation and Function of the cGAS-STING Pathway: Mechanisms, Post-Translational Modifications, and Therapeutic Potential in Immunotherapy
Paper: Regulation and Function of the cGAS-STING Pathway: Mechanisms, Post-Translational Modifications, and Therapeutic Potential in Immunotherapy. Yuhan Chen, et al. Drug Des Devel Ther. 2025;19(NA). PMC11911240, F4
Candidate Homo sapiens genes, from OCR of the figure and alias matching: CGAS, PALM, PRMT5, PRMT1, PTMS, IRF3, HAT1, TBK1, DDOST, TRIM38, TRIM29, TRIM10

Caption: The roles of post-translational modifications in the cGAS-STING pathway, as well as the specific sites of these modifications
